yloC->yloN operon
Bacillus subtilis 168, SubtiWiki

Genes in order:
1. yloC (BSU_15660): endoribonuclease YloC
2. remA (BSU_15670): regulator of the extracellular matrix genes
3. gmk (BSU_15680): guanylate kinase (GMP:dATP, dGMP:ATP)
4. yloH (BSU_15690): omega subunit of RNA polymerase
5. yloI
6. priA (BSU_15710): primosomal replication factor Y
7. defA (BSU_15720): formylmethionine deformylase
8. fmt (BSU_15730): methionyl-tRNA formyltransferase
9. yloM (BSU_15740): S-adenosyl-L-methionine-dependent 16S rRNA m5C967 methyltransferase
10. yloN (BSU_15750): tRNA methyltransferase

Sigma factor: sigF
